Estriol
Cricetulus griseus, Comparative Toxicogenomics Database, MeSH D004964

Effects on cell and tissue processes:
- Estriol results in increased negative regulation of metaphase/anaphase transition of cell cycle, in Ovary, Epithelial Cells, Cell Line (PMID 37247809)
